4'-methoxyflavone
Rattus norvegicus, Comparative Toxicogenomics Database, MeSH C487850

Interactions in context:
- 4'-methoxyflavone binds to and results in increased activity of AHR protein (PMID 8866830)
- 4'-methoxyflavone inhibits the reaction [Tetrachlorodibenzodioxin binds to AHR protein] (PMID 8866830)
